Curated chemical-gene interactions, Comparative Toxicogenomics Database
Organism: Canis lupus familiaris

The compound results in increased activity of protein:
- NR1I2 (PMID 27732639)

Compound: Troleandomycin (MeSH D014217)
